Identification of Metabolites in the Normal Ovary and Their Transformation in Primary and Metastatic Ovarian Cancer
Identification of Metabolites in the Normal Ovary and Their Transformation in Primary and Metastatic Ovarian Cancer. Miranda Y. Fong, et al. PLoS One. 2011;6(5):e19963. PMC3098284, F6

Phenylalanine and tyrosine analyzed by LC/MS pos.; phenylpyruvate, phenyllacetate, phenylacetylglutamine, phenylactate, and 4-hydroxyphenylpyruvate via LC/MS negative ion spray; 4-hydroxyphenylacetate via GC/MS. Box legend: + inside box represents mean value, bar inside box represents median value, upper bar represents maximum of distribution, lower bar represents minimum of distribution, circle represents extreme data points.
